Relations of Homo sapiens OR2AE1 in Comparative Toxicogenomics Database, through Pathway Commons
This database curates links between chemicals and genes. Its gene-to-gene pairs are inferred by rule, often only because both genes are linked to the same chemical, so the cited papers may not show a direct effect.

OR2AE1 is affected by CGP 52608 [PMID 28238834]; benzo[a]pyrene [PMID 27901495]; bisphenol A [PMID 31601247].
OR2AE1 is in a complex with RORA.